CBX3 (chromobox homolog 3)
Signalling relations curated in SPIKE. Organism: Homo sapiens.

- Member of: PML-NB  (complex); HP1 (family)
- Upstream: ATR regulates (effect not stated) CBX3 by phosphorylation. Stokes et al (Comb Lab) [Stokes 2007, PMID 18077418]
- Interacts with: CBX1 (IP) [PMID 16713569]; SCP2 (IP) [PMID 16713569]; ISL2 (IP) [PMID 16713569]; TRIM24 (IP) [PMID 16713569]; TRIM28 (Y2H) [PMID 10330177, 11336697, 17145710]; NSD3 (Y2H) [PMID 20936779]; SP100 (IP) [PMID 16713569]; MKI67 (IP) [PMID 16713569]; MGA (Y2H) [PMID 20936779]; DIAPH2 (IP) [PMID 16713569]; DIAPH1 (IP) [PMID 16713569]; ATXN7L2 (IP) [PMID 16713569]; CBX5 (IP) [PMID 16713569]; LBR (IP) [PMID 8663349, 16713569]; H3C2 [PMID 16415788]; PIM1 (IP) [PMID 16713569]